5-methyltetrahydrosarcinapterin:CoM 2-methyltransferase
KEGG reaction R12291

[Equation]
5-Methyl-H4SPT + Coenzyme M + 2 Sodium cation(side 1) <=> Tetrahydrosarcinapterin + 2-(Methylthio)ethanesulfonate + 2 Sodium cation(side 2)

[Compounds]
  Sodium cation (C01330, Na)
  Coenzyme M (C03576, C2H6O3S2)
  2-(Methylthio)ethanesulfonate (C03920, C3H8O3S2)
  5-Methyl-H4SPT (C18799, C36H54N7O19P)
  Tetrahydrosarcinapterin (C18802, C35H52N7O19P)

[Substrate-product pairs]
  Coenzyme M / 2-(Methylthio)ethanesulfonate (RC00035)
  5-Methyl-H4SPT / Tetrahydrosarcinapterin (RC00113)
  2-(Methylthio)ethanesulfonate / 5-Methyl-H4SPT (RC02892)

[Pathways]
  Methane metabolism (map00680)
  Metabolic pathways (map01100)
  Microbial metabolism in diverse environments (map01120)
  Carbon metabolism (map01200)

[Enzymes]
  tetrahydromethanopterin S-methyltransferase (EC 7.2.1.4)

[Orthologs]
  tetrahydromethanopterin S-methyltransferase subunit A (mtrA, K00577)
  tetrahydromethanopterin S-methyltransferase subunit B (mtrB, K00578)
  tetrahydromethanopterin S-methyltransferase subunit C (mtrC, K00579)
  tetrahydromethanopterin S-methyltransferase subunit D (mtrD, K00580)
  tetrahydromethanopterin S-methyltransferase subunit E (mtrE, K00581)
  tetrahydromethanopterin S-methyltransferase subunit F (mtrF, K00582)
  tetrahydromethanopterin S-methyltransferase subunit G (mtrG, K00583)
  tetrahydromethanopterin S-methyltransferase subunit H (mtrH, K00584)

[Cross-references]
  RHEA: 79366
